A compound

[Properties]
Formula: C110H202N2O39P2
Exact mass: 2237.3360
Mol weight: 2238.71

[Reactions]
Tetradecanoyl-[acp] + Lauroyl-KDO2-lipid IV(A) <=> this compound + Acyl-carrier protein (R05075, EC 2.3.1.243)
this compound + Undecaprenyl phosphate alpha-L-Ara4N <=> alpha-Kdo-(2->4)-alpha-Kdo-(2->6)-[4-P-L-Ara4N]-lipid A + di-trans,poly-cis-Undecaprenyl phosphate (R09781, EC 2.4.2.43)
di-trans,poly-cis-Undecaprenyl diphosphate + this compound <=> di-trans,poly-cis-Undecaprenyl phosphate + KDO2-lipid A 1-diphosphate (R11186, EC 2.7.4.29)
Phosphatidylethanolamine + this compound <=> 1,2-Diacyl-sn-glycerol + PEtN-KDO2-lipid A (R11204, EC 2.7.8.42)
Phosphatidylethanolamine + this compound <=> Diacylglycerol + KDO2-lipid A 1-(2-aminoethyl diphosphate) (R11555, EC 2.7.8.43)
Phosphatidylethanolamine + this compound <=> Diacylglycerol + KDO2-lipid A 4'-(2-aminoethyl diphosphate) (R11556, EC 2.7.8.43)
this compound + H2O <=> 3'-O-Deacylated KDO2-lipid A + (R)-3-(Tetradecanoyloxy)tetradecanoic acid (R12196, EC 3.1.1.-)
this compound + 2-Oxoglutarate + Oxygen <=> (S)-2-Hydroxymyristate-modified lipid A + Succinate + CO2 (R12210, EC 1.14.11.-)
Palmitoylphosphatidylcholine + this compound <=> 2-Acyl-sn-glycero-3-phosphocholine + C16-KDO2-lipid A (R12211, EC 2.3.1.251)

[Pathways]
Lipopolysaccharide biosynthesis (map00540)
Metabolic pathways (map01100)
Cationic antimicrobial peptide (CAMP) resistance (map01503)

[Modules]
KDO2-lipid A biosynthesis, Raetz pathway, LpxL-LpxM type (M00060)

[Classification]
Lipids > SL  Saccharolipids > SL02 Acylaminosugar glycans

The compound described above: KDO2-lipid A
KEGG compound C06026
Also called: Di[3-deoxy-D-manno-octulosonyl]-lipid A; alpha-Kdo-(2->4)-alpha-Kdo-(2->6)-lipid A; Dodecanoyl-(tetradecanoyl)-KDO2-lipid IV(A)

[Cross-references]
PubChem: 8298
LIPIDMAPS: LMSL02000001
PDB-CCD: KDL[PDBj]
NIKKAJI: J2.760.960K
